MalR2 regulon
Streptococcus dysgalactiae subsp. equisimilis GGS_124, RegPrecise 3

Biological process: Maltose utilization; Maltodextrin utilization
Effector: Maltose
Regulator family: LacI
Regulator locus tag: SDEG_1299
Regulog: MalR2 - Streptococcaceae
Regulator type: Transcription factor
Size: 6 genes in 1 operons
Method: comparative genomics reconstruction; positions are relative to the first gene's start codon

Regulated operons:
- malX-amyB-malC-malC-malD-malA. Site: CAACTTAAACGTTTAAATTA at -151 (score 7). Genes: malX (SDEG_1305): Maltose/maltodextrin ABC transporter, substrate-binding protein; amyB (SDEG_1304): Neopullulanase (EC 3.2.1.135); malC (SDEG_1303): Maltose/maltodextrin ABC transporter, permease protein 1; malC (SDEG_1302): Maltose/maltodextrin ABC transporter, permease protein 1; malD (SDEG_1301): Maltose/maltodextrin ABC transporter, permease protein 2; malA (SDEG_1300): Maltodextrose utilization protein MalA.
